MNXR158485: Very-Long-Chain (3R)-3-Hydroxyacyl Coenzyme A Dehydratase

Reaction: 3-Hydroxytricosanoyl Coenzyme A (MNXM1092224) = (2E)-tricosenoyl-CoA (MNXM1104109) + H2O (WATER)
Not balanced or not checked.
Compounds:
- 3-Hydroxytricosanoyl Coenzyme A (MNXM1092224; biggM:M00802)
- (2E)-tricosenoyl-CoA (MNXM1104109; chebi:90119), C44H74N7O17P3S, charge -4, SMILES CCCCCCCCCCCCCCCCCCCC/C=C/C(=O)SCCNC(=O)CCNC(=O)[C@H](O)C(C)(C)COP(=O)([O-])OP(=O)([O-])OC[C@H]1O[C@@H](N2C=NC3=C2N=CN=C3N)[C@H](O)[C@@H]1OP(=O)([O-])[O-]
- H2O (WATER; mnx:WATER), H2O, charge 0, SMILES [H]O[H]

The same reaction in each source database:
- BiGG HMR_2269 (Very-Long-Chain (3R)-3-Hydroxyacyl Coenzyme A Dehydratase): H2O H2O + (2E)-Tricosenoyl Coenzyme A = 3-Hydroxytricosanoyl Coenzyme A
